Organism: Mus musculus
Source: miRTarBase
Content: experimentally tested microRNA to target interactions; genes are those of the organism named

Weak evidence from HITS-CLIP聽, PMID 24038734 (1):
Hmox1

microRNA: hsa-miR-4436b-3p
